APOL1 (apolipoprotein L, 1)
Signalling relations curated in SPIKE. Organism: Homo sapiens.

Interacts with: APOA1 (IP) [PMID 16189514]